CyclinE*
Signalling relations curated in SPIKE. Organism: Homo sapiens.
automatically generated from Kegg database filepath:hsa04110

Family with members: CCNE1, CCNE2
Upstream: E2F2 activates (+) CyclinE* by transcription regulation. Generated from Curie catalysis cre1022 and reaction () [Calzone 2008, PMID 18319725]
Upstream: E2F1 activates (+) CyclinE* by transcription regulation. Generated from Curie catalysis cre922 and reaction () [Calzone 2008, PMID 18319725]
Upstream: E2F3 activates (+) CyclinE* by transcription regulation. Generated from Curie catalysis cre1053 and reaction () [Calzone 2008, PMID 18319725]